Glycogen biosynthesis in Corynebacterium diphtheriae (strain ATCC 700971 / NCTC 13129 / Biotype gravis)

Class: Glycan biosynthesis

Member: 1,4-alpha-glucan branching enzyme GlgB, gene glgB (DIP1065), UniProt Q6NHR6, EC 2.4.1.18
  Transfers a segment of a (1->4)-alpha-D-glucan chain to a primary hydroxy group in a similar glucan chain.
  Function: Catalyzes the formation of the alpha-1,6-glucosidic linkages in glycogen by scission of a 1,4-alpha-linked oligosaccharide from growing alpha-1,4-glucan chains and the subsequent attachment of the oligosaccharide to the alpha-1,6 position.
  Evidence for the pathway: by sequence model
Member: Glucose-1-phosphate adenylyltransferase, gene glgC (DIP0992), UniProt Q6NHY8, EC 2.7.7.27
  alpha-D-glucose 1-phosphate + ATP + H(+) = ADP-alpha-D-glucose + diphosphate [RHEA:12120]
  Evidence for the pathway: by sequence model
